F10: innate immunity interactions
Curated in InnateDB. Organism: Mus musculus.

- F10 interacts with Cebpd (physical association; F10 dna). chromatin immunoprecipitation array, macrophage, bone marrow, PMID 19270711